MNXR154001: P-aminobenzoyl glutamate:H+ symporter

Reaction: PMF [side 1] + 4-aminobenzoyl-glutamate [side 1] = PMF [side 2] + 4-aminobenzoyl-glutamate [side 2]
Mass and charge balanced. Transport between compartments.

The same reaction in each source database:
- BiGG 4ABZGLUtr (P-aminobenzoyl glutamate:H+ symporter): H+ [cytosol] + 4-aminobenzoyl-glutamate [cytosol] = H+ [periplasm] + 4-aminobenzoyl-glutamate [periplasm]
